Text mining of the figure suggests these Homo sapiens genes: FANCD2, FANCI, FANCM, ID2, RAD18, PCNA

Caption: Interstrand crosslink repair pathways at the stalled replication fork. (A) Replication-dependent ICL repair is considered to be carried out mainly by the Fanconi anemia pathway. After damage recognition, the ID2 complex is ubiquitylated by the activated FA core complex. The monoubiquitinated ID2 complex can further recruit structure-specific nucleases for unhooking. Gap filling is carried out by TLS polymerases, but the mechanism behind the recruitment of the polymerases is yet unknown. We hypothesize that Ub-ID2 serves as a DNA- encircling sliding clamp for TLS polymerases and nucleases. (B) When the ongoing DNA replication fork is blocked by DNA lesions, such as ICLs, upstream factors recognize it, and PCNA is monoubiquitinated by RAD6/RAD18. We hypothesize that monoubiquitinated PCNA acts as a hub for the recruitment of certain PIP box- and UBZ domain-containing structure-specific nucleases to unhook the ICL lesion. Translesion synthesis polymerases are also recruited to the site of damage by Ub-PCNA, which complete the bypass of the DNA damage. The covalent bond of the monoadduct is removed by nucleotide excision repair.
Paper: Coordinated Cut and Bypass: Replication of Interstrand Crosslink-Containing DNA. Qiuzhen Li, et al. Front Cell Dev Biol. 2021;9:699966. PMC8275186, F1
Pathway figure: Coordinated Cut and Bypass: Replication of Interstrand Crosslink-Containing DNA
